Relations of Homo sapiens ADGRD2 in Comparative Toxicogenomics Database, through Pathway Commons

ADGRD2 is affected by benzo[a]pyrene [PMID 27901495]; bisphenol A [PMID 31601247]; ethylparaben [PMID 37690743]; fulvestrant [PMID 31601247]; sodium arsenite [PMID 28589171].